EC 2.5.1.47: cysteine synthase (BRENDA) (part 4 of 14)
Reaction: O-acetyl-L-serine + hydrogen sulfide = L-cysteine + acetate

Cofactors:
- pyridoxal 5'-phosphate; Paracoccus denitrificans, Raphanus sativus, Salmonella enterica subsp. enterica serovar Typhimurium, Pisum sativum, Arabidopsis thaliana, Escherichia coli, Trichomonas vaginalis, Oryza sativa, Haemophilus influenzae, Leishmania braziliensis, Leucaena leucocephala, Streptomyces lavendulae, Caenorhabditis elegans, Lathyrus sativus, Mimosa pudica [Burnell 1977, Tamura 1976, Nakamura 1984, Ikegami 1987, Mino 2003a, Claus 2005, Westrop 2006, Meerak 2006, Campanini 2005, Tai 2008b, Ozaki 2009, Salsi 2010b, Bermudez 2010, Romero 2015, Yafuso 2014, Nakamura 2015, Uda 2015, Wawrzynska 2013, Qabazard 2013, Chakraborty 2018, Harun-Ur-Rashid 2018, Harun-Ur-Rashid 2020]
- pyridoxal 5'-phosphate (0.75 mol per mol subunit); Enterobacter sp. [Yanase 1982b]
- pyridoxal 5'-phosphate (1 per subunit of free enzyme, 4 per of cysteine synthase complex); Salmonella enterica subsp. enterica serovar Typhimurium [Kredich 1971]
- pyridoxal 5'-phosphate (1.1 mol per mol subunit); Spinacia oleracea [Droux 1992]
- pyridoxal 5'-phosphate (2.1 mol per mol of dimeric enzyme); Salmonella enterica subsp. enterica serovar Typhimurium [Becker 1969]
- pyridoxal 5'-phosphate (4 per cysteine synthase complex); Arabidopsis thaliana [Droux 1998]
- pyridoxal 5'-phosphate (Km of the cofactor at pH 8.0: 0.029 mM); Thermus thermophilus [Mizuno 2002]
- pyridoxal 5'-phosphate (Lys involved in cofactor binding); Spinacia oleracea [Rolland 1993]
- pyridoxal 5'-phosphate (R186 interacts with the cofactor); Salmonella enterica subsp. enterica serovar Typhimurium [Ozaki 2008]
- pyridoxal 5'-phosphate (at about 1:1 stoichiometric ratio); Leishmania donovani [Singh 2016]
- pyridoxal 5'-phosphate (cofactor is highly flexible due to the active site being wide open); Bacillus anthracis [Devi 2017]
- pyridoxal 5'-phosphate (cofactor pyridoxal 5'-phosphate is linked covalently to Lys58, which is conserved in all OASS structures and is positioned in between these two domains, and highly conserved residues, such as Gly236, Ser280 and Pro307, interact with the aromatic ring of pyridoxal 5'-phosphate); Entamoeba histolytica [Yadava 2015]
- pyridoxal 5'-phosphate (crystallization data); Aeropyrum pernix [Nakamura 2012]
- pyridoxal 5'-phosphate (dependent on); Mycobacterium tuberculosis, Staphylococcus aureus, Salmonella enterica subsp. enterica serovar Typhimurium, Glycine max, Haemophilus influenzae, Arabidopsis thaliana, Bacillus subtilis, Escherichia coli, Caenorhabditis elegans, Entamoeba histolytica, Fusobacterium nucleatum subsp. nucleatum [Schnell 2007, Campanini 2015, Poyraz 2013, Pieroni 2016, Mothersole 2019]
- pyridoxal 5'-phosphate (dependent on, binding site structure analysis in a cleft between the N- and C-terminal domains, the phosphate group of PLP interacts with the highly conserved Gly/Thr-rich loop (G181TGGT185) and a water molecule, overview); Microcystis aeruginosa [Lu 2014]
- pyridoxal 5'-phosphate (enzyme contains 1.2 pyridoxal phosphate per subunit); Aeropyrum pernix [Mino 2003a]
- pyridoxal 5'-phosphate (enzyme contains pyridoxal 5'-phosphate); Salmonella enterica subsp. enterica serovar Typhimurium [Burkhard 2000]
- pyridoxal 5'-phosphate (enzyme contains pyridoxal phosphate); Methanosarcina thermophila [Borup 2000b]
- pyridoxal 5'-phosphate (enzyme sites K30, H150, and H168 are crucial for cofactor binding and stabilization); Acidithiobacillus ferrooxidans ATCC 23270 [Zheng 2009]
- pyridoxal 5'-phosphate (gives the crystals a yellow color, covalently linked to Lys58, interaction with Gly236, Ser280, Pro307, cofactor orientation at the active site and absorbance maximum change upon binding of cysteine or methionine); Entamoeba histolytica [Chinthalapudi 2008]
- pyridoxal 5'-phosphate (one per subunit); Spinacia oleracea, Brassica juncea, Allium tuberosum [Murakoshi 1985, Ikegami 1988a, Ikegami 1993]
- pyridoxal 5'-phosphate (protects against inactivation); Chlamydomonas reinhardtii [Leon 1953]
- pyridoxal 5'-phosphate (pyridoxal 5'-phosphate containing catalytic sites are not equivalent); Spinacia oleracea [Rolland 1996]
- pyridoxal 5'-phosphate (pyridoxal 5'-phosphate-binding site covalently bound, buried deeply within protein); Salmonella enterica subsp. enterica serovar Typhimurium [Burkhard 1998]
- pyridoxal 5'-phosphate (residue K51 forms a Schiff base with pyridoxal 5'-phosphate, with conserved residues N82 and S274 forming hydrogen bonds to the cofactor. Further residues predicted to orient and hold the pyridoxal 5'-phosphate in position are G186, T182, G183 and T185); Leishmania major [Fyfe 2012]
- pyridoxal 5'-phosphate (responsible for O-acetylserine binding); Datura inoxia [Kuske 1994]
- pyridoxal 5'-phosphate (restores activity after dialysis against cysteine); Pisum sativum, Trifolium repens [Hock Ng 1978]
- pyridoxal 5'-phosphate (sequence alignment and site-directed mutation of the enzyme reveal that the cofactor PLP is covalently bound in Schiff base linkage with K30, as well as the two residues H150 and H168 are the crucial residues for PLP binding and stabilization); Acidithiobacillus ferrooxidans [Zheng 2009]
- pyridoxal 5'-phosphate (stoichiometry, binds to Lys, protects against inactivation by heat, urea, and trypsin, four binding sites per mol apoenzyme, association constant); Saccharomyces cerevisiae [Yamagata 1976a]
- pyridoxal 5'-phosphate (the 31P chemical shift of the internal and external Schiff bases of pyridoxal 5'-phosphate in OASS-B are further downfield compared to OASS-A, suggesting a tighter binding of the cofactor in the B-isozyme. The chemical shift of the internal Schiff base (ISB) of OASS-B is 6.2 ppm, the highest value reported for the ISB of a PLP-dependent enzyme. Considering the similarity in the binding sites of the pyridoxal 5'-phosphate cofactor for both isozymes, torsional strain of the C5-C5' bond (O4'-C5'-C5-C4) of the Schiff base is proposed to contribute to the further downfield shift); Salmonella enterica subsp. enterica serovar Typhimurium [Guan 2009]
- pyridoxal 5'-phosphate (the 5'-phosphate is tightly bound to the enzyme via a hydrogen bond to His152, one to the residues responsible for positioning of the cofactor); Salmonella enterica subsp. enterica serovar Typhimurium [Tai 2008a]
- pyridoxal 5'-phosphate (tighter binding than in OASS-A, treatment with 1 mM hydroxylamine in 500 mM phosphate, pH 7.6, with 0.2 mM dithiothreitol, followed by dialysis against 100 mM phosphate, pH 7.0, with 0.2 mM dithiothreitol gerates apo-enzyme without the cofactor); Salmonella enterica subsp. enterica serovar Typhimurium [Guan 2009]
- pyridoxal 5'-phosphate dependent on, N-terminal binding domain; Monascus purpureus [Liao 2014]

Metals and ions:
- Mg2+ (slight activation); Escherichia coli [Mino 2000]

Activators (+):
- each CysK enzyme activity requires a binding partner that invariably mimics the C-terminus of serine acetyltransferase, CysE, to interact with the CysK active site; Staphylococcus aureus, Salmonella enterica subsp. enterica serovar Typhimurium, Haemophilus influenzae, Arabidopsis thaliana, Mycobacterium tuberculosis, Bacillus subtilis, Escherichia coli, Caenorhabditis elegans, Entamoeba histolytica [Campanini 2015]
- dithiothreitol (slight activation); Escherichia coli [Mino 2000]
- iodoacetamide (slight activation); Escherichia coli [Mino 2000]
- serine acetyltransferase (CysE, each CysK enzyme activity requires a binding partner that invariably mimics the C-terminus of serine acetyltransferase, CysE, to interact with the CysK active site. 20fold increase in catalytic efficiency upon binding of CysE to CysK as a result of both decreased KM for acetyl-CoA and increased kcat. Free CysE enzyme is less active and more susceptible to aggregation, inactivation and proteolysis); Glycine max [Campanini 2015]

Inhibitors (-):
- CysK is competitively inhibited within the cysteine synthase complex; Glycine max [Campanini 2015]
- activity is inhibited by the interaction with serine acetyltransferase, the preceding enzyme in the metabolic pathway. Inhibition is exerted by the insertion of serine acetyltransferase C-terminal peptide into the enzyme's active site. The active site determinants that modulate the interaction specificity are investigated by comparing the binding affinity of thirteen pentapeptides, derived from the C-terminal sequences of serine acetyltransferase of closely related species. Subtle changes in protein active sites have profound effects on protein-peptide recognition. Affinity is strongly dependent on the pentapeptide sequence, signaling the relevance of P3-P4-P5 for the strength of binding, and P1-P2 mainly for specificity. The presence of an aromatic residue at P3 results in high affinity peptides with K(diss) in the micromolar and submicromolar range, regardless of the species. An acidic residue, like aspartate at P4, further strengthens the interaction; Haemophilus influenzae, Salmonella enterica [Spyrakis 2013a]
- anions, like sulfate, significantly reduce the affinity of peptides for CysK; Salmonella enterica subsp. enterica serovar Typhimurium [Benoni 2016]
- computational and spectroscopic approaches to rationally design, synthesize, and test a series of substituted 2-phenylcyclopropane carboxylic acids that bind to the two Salmonella typhymurium OASS isoforms at nanomolar concentrations, Kd values and binding structures, molecular modeling and docking study, overview; computational and spectroscopic approaches to rationally design, synthesize, and test a series of substituted 2-phenylcyclopropane carboxylic acids that bind to the two Salmonella typhymurium OASS isoforms at nanomolar concentrations, Kd values and binding structures, molecular modeling and docking study, overview; Salmonella enterica subsp. enterica serovar Typhimurium [Pieroni 2016]
- direct targeting of Arabidopsis thaliana cysteine synthase complexes with synthetic polypeptides to selectively deregulate cysteine synthesis, several polypeptides based on OAS-TL C amino-acid sequence found at SAT-OASTL interaction sites are designed as probable competitors for SAT binding. After verification of the binding in a yeast two-hybrid assay, the most strongly interacting polypeptide is introduced to different cellular compartments of Arabidopsis thaliana cell via genetic transformation; Arabidopsis thaliana [Wawrzynska 2013]
- enzyme inhibitor development, in silico molecular docking simulations, using the three-dimensional crystal structure of O-acetyl-L-serine sulfhydrylase enzyme complexed with cysteine and pyridoxal 5'-phosphate ligands, PDB ID 3BM5, on nine pyrazolo[3,4-d]pyrimidine molecules without linkers and nine pyrazolo[3,4-d]pyrimidine molecules with a trimethylene linker along with the reference drug metronidazole, binding structures, ligand docking and interaction analysis, detiled overview; Entamoeba histolytica [Yadava 2015]
- identification and evaluation of natural inhibitors of Entamoeba histolytica cysteine synthase from microbial secondary metabolites, high-throughput screening. Terreinol and citromycetin are poor inhibitors; identification and evaluation of natural inhibitors of Entamoeba histolytica cysteine synthase from microbial secondary metabolites, high-throughput screening. Terreinol and citromycetin are poor inhibitors, no inhibition of isozyme CS3 by exophillic acid from Exophiala sp.FKI-7082, which is specific for isozyme CS1; Entamoeba histolytica [Mori 2015]
- identification of potential inhibitors of the two isozymes A and B via a ligand- and structure-based in silico screening of a subset of the ZINC library using FLAP. The binding affinities of the most promising candidates are measured in vitro on purified O-acetylserine sulfhydrylase-A and O-acetylserine sulfhydrylase-B by a direct method that exploits the change in the cofactor fluorescence, ligand binding analysis, overview; identification of potential inhibitors of the two isozymes A and B via a ligand- and structure-based in silico screening of a subset of the ZINC library using FLAP. The binding affinities of the most promising candidates are measured in vitro on purified O-acetylserine sulfhydrylase-A and O-acetylserine sulfhydrylase-B by a direct method that exploits the change in the cofactor fluorescence, ligand binding analysis, overview; Salmonella enterica subsp. enterica serovar Typhimurium [Spyrakis 2013b]
- molecular dynamic simulation and inhibitor prediction of cysteine synthase; Trichomonas vaginalis [Singh 2013]
- partial inhibition of enzyme upon complex formation with serine acetyltransferase; Haemophilus influenzae [Huang 2005]
- presence of 4% NaCl is not inhibitory; Lacticaseibacillus casei [Bogicevic 2012]
- rational structure-guided design of nanomolar thiazolidine inhibitors of Mycobacterium tuberculosis CysK1 O-acetyl serine sulfhydrylase, discovered using the crystal structure of a CysK1-peptide inhibitor complex as template, pharmacophore modeling and in vitro screening, overview. Chemical synthesis leads to improved thiazolidine inhibitors with an IC50 value of 19 nM for the best compound, a 150fold higher potency than the natural peptide inhibitor with IC50 of 0.0029 mM; Mycobacterium tuberculosis [Poyraz 2013]
- (1R,2R)-1-(4-chlorobenzyl)-2-phenylcyclopropanecarboxylic acid; Salmonella enterica subsp. enterica serovar Typhimurium [Pieroni 2016]
- (1R,2R)-1-(4-methylbenzyl)-2-phenylcyclopropanecarboxylic acid; Salmonella enterica subsp. enterica serovar Typhimurium [Pieroni 2016]
- (1R,2R)-1-benzyl-2-phenylcyclopropanecarboxylic acid; Salmonella enterica subsp. enterica serovar Typhimurium [Pieroni 2016]
- (1R,2S)-1-ethyl-2-phenylcyclopropanecarboxylic acid; Salmonella enterica subsp. enterica serovar Typhimurium [Pieroni 2016]
- (1S,2R)-1-ethyl-2-phenylcyclopropanecarboxylic acid; Salmonella enterica subsp. enterica serovar Typhimurium [Pieroni 2016]
- (1S,2S)-1-(4-chlorobenzyl)-2-phenylcyclopropanecarboxylic acid; Salmonella enterica subsp. enterica serovar Typhimurium [Pieroni 2016]
- (1S,2S)-1-(4-methylbenzyl)-2-phenylcyclopropanecarboxylic acid; Salmonella enterica subsp. enterica serovar Typhimurium [Pieroni 2016]
- (1S,2S)-1-benzyl-2-phenylcyclopropanecarboxylic acid; Salmonella enterica subsp. enterica serovar Typhimurium [Pieroni 2016]
- (2E)-3-chloropent-2-enedioic acid; Salmonella enterica subsp. enterica serovar Typhimurium [Spyrakis 2013b]
- (NH4)6Mo7O24 (1 mM, 61% loss of activity); Escherichia coli [Zhao 2006]
- (NH4)6Mo7O24 (1 mM, 97% inhibition); Escherichia coli [Mino 2000]
- 1,1'-(1,3-propanediyl)bis(5-benzyl-6-methylsulfanyl-4,5-dihydro-1H-pyrazolo[3,4-d]pyrimidin-4-one); Entamoeba histolytica [Yadava 2015]
- 1,1'-(1,3-propanediyl)bis(5-ethyl-6-methylthio-4,5-dihydro-1H-pyrazolo[3,4-d]pyrimidin-4-one); Entamoeba histolytica [Yadava 2015]
- 1,1'-(1,3-propanediyl)bis(5-methyl-6-methylthio-4,5-dihydro-1H-pyrazolo[3,4-d]pyrimidin-4-one); Entamoeba histolytica [Yadava 2015]
- 1,10-phenanthroline (14% inhibition at 1 mM); Enterobacter sp. [Yanase 1982b]
- 1,3-bis(4,6-diethylthio-1H-pyrazolo[3,4-d]pyrimidin-1-yl)propane; Entamoeba histolytica [Yadava 2015]
- 1,3-bis(4-ethoxy-6-methyl-sulfanyl-1H-pyrazolo[3,4-d]pyrimidin-1-yl)propane; Entamoeba histolytica [Yadava 2015]
- 1-(2-naphthylsulfonyl)-3-phenyl-1H-pyrazolo[3,4-d]pyrimidin-4-amine; Entamoeba histolytica [Yadava 2015]
- 1-(4,6-dimethylsulfanyl-1H-pyrazolo[3,4-d]pyrimidin-1-yl)-3-(5-methyl-6-methylsulfanyl-4-oxo-1,5-dihydropyrazolo[3,4-d]pyrimidin-1-yl)propane; Entamoeba histolytica [Yadava 2015]
- 1-(4-chlorophenyl)-1H-pyrazole-5-carboxylic acid (9% inhibition at 1 microM, 56% inhibition at 1 mM); Salmonella enterica subsp. enterica serovar Typhimurium [Magalhaes 2018]
- 1-(4-fluorophenyl)-1H-pyrazole-5-carboxylic acid (8% inhibition at 1 microM, 95% inhibition at 1 mM; 8% inhibition at 1 microM, 95% inhibition at 1 mM); Salmonella enterica subsp. enterica serovar Typhimurium [Magalhaes 2018]
- 1-[(2,5-dichlorophenyl)sulfonyl]-3-phenyl-1Hpyrazolo[3,4-d]pyrimidine-4-amine; Entamoeba histolytica [Yadava 2015]
- 1-[(4-chlorophenyl)sulfonyl]-3-phenyl-1H-pyrazolo[3,4-d]pyrimidine-4-amine; Entamoeba histolytica [Yadava 2015]
- 1-[(4-nitrophenyl)sulfonyl]-3-phenyl-1H-pyrazolo[3,4-d]pyrimidine-4-amine; Entamoeba histolytica [Yadava 2015]
- 1-ethyl-4-nitro-1H-pyrazole-5-carboxylic acid; Salmonella enterica subsp. enterica serovar Typhimurium [Spyrakis 2013b]
- 1-N,4-N-bis[3-(1Hbenzimidazol-2-yl) phenyl]benzene-1,4-dicarboxamide (determined as potential inhibitor via computational inhibitor screening, molecular dynamics simulation and homology modeling); Trichomonas vaginalis [Singh 2013]
- 1-phenyl-1H-pyrazole-5-carboxylic acid (11% inhibition at 1 microM, 65% inhibition at 1 mM); Salmonella enterica subsp. enterica serovar Typhimurium [Magalhaes 2018]
- 1H-pyrazole-5-carboxylic acid (9% inhibition at 1 microM, 94% inhibition at 1 mM); Salmonella enterica subsp. enterica serovar Typhimurium [Magalhaes 2018]
- 2,2'-(1,2,4-thiadiazole-3,5-diyldisulfanediyl)diacetic acid; Salmonella enterica subsp. enterica serovar Typhimurium [Spyrakis 2013b]
- 2,2'-(5-ethyl-5-nitrodihydropyrimidine-1,3(2H,4H)-diyl)diacetic acid; Salmonella enterica subsp. enterica serovar Typhimurium [Spyrakis 2013b]
- 2-[(1-methyl-1H-tetrazol-5-yl)sulfanyl]pyridine-3-carboxylic acid; Salmonella enterica subsp. enterica serovar Typhimurium [Spyrakis 2013b]
- 2-[(5-methyl-1,3,4-thiadiazol-2-yl)carbamoyl]-3-nitrobenzoic acid; Salmonella enterica subsp. enterica serovar Typhimurium [Spyrakis 2013b]
- 2-phenylbutanedioic acid; Salmonella enterica subsp. enterica serovar Typhimurium [Spyrakis 2013b]
- 3,3'-[(phenylsulfonyl)imino]dipropanoic acid (non-preferred name); Salmonella enterica subsp. enterica serovar Typhimurium [Spyrakis 2013b]
- 3-(morpholin-4-ylmethyl)furan-2-carboxylic acid; Salmonella enterica subsp. enterica serovar Typhimurium [Spyrakis 2013b]
- 3-[[(3,4-dichlorophenyl)carbamoyl]amino]benzoic acid (inhibits both isoforms CysK1 and CysK2 and O-phosphoserine sulfhydrylase CysM); Mycobacterium tuberculosis [Brunner 2017]
- 3-[[([1,1'-biphenyl]-3-yl)carbamoyl]amino]benzoic acid (inhibits both isoforms CysK1 and CysK2 and O-phosphoserine sulfhydrylase CysM); Mycobacterium tuberculosis [Brunner 2017]
- 3-phenyl-1-(methylsulfonyl)-1H-pyrazolo[3,4-d]pyrimidine-4-amine; Entamoeba histolytica [Yadava 2015]
- 3-phenyl-1-(phenylsulfonyl)-1H-pyrazolo[3,4-d]pyrimidine-4-amine; Entamoeba histolytica [Yadava 2015]
- 3-phenyl-1-tosyl-1H-pyrazolo[3,4-d] pyrimidin-4-amine; Entamoeba histolytica [Yadava 2015]
- 3-phenyl-1H-pyrazolo[3,4-d]pyrimidin-4-amine; Entamoeba histolytica [Yadava 2015]
- 4,6-bis(methylsulfanyl)-1-phthalimidopropyl-1H-pyrazolo[3,4-d]-pyrimidine; Entamoeba histolytica [Yadava 2015]
- 4-(2-methylphenyl)-8-nitro-2-thioxo-2,3,4,4a-tetrahydro-5H-pyrimido[5,4-e][1,3]thiazolo[3,2-a]pyrimidin-5-one (minimum inhibitory concentration against Mycobacterium tuberculosis 0.0335 mM, cytotoxicity against HEK 293T cell 3.6% at 0.025 mM); Mycobacterium tuberculosis [Jean Kumar 2013]
- 4-(4-methoxyphenyl)-8-nitro-2-thioxo-2,3,4,4a-tetrahydro-5H-pyrimido[5,4-e][1,3]thiazolo[3,2-a]pyrimidin-5-one (minimum inhibitory concentration against Mycobacterium tuberculosis 0.0321 mM, cytotoxicity against HEK 293T cell 0.2% at 0.025 mM); Mycobacterium tuberculosis [Jean Kumar 2013]
- 4-(methylsulfinyl)-2-[(phenylsulfonyl)amino]butanoic acid; Salmonella enterica subsp. enterica serovar Typhimurium [Spyrakis 2013b]
- 4-[[(3,4-dichlorophenyl)carbamoyl]amino]-2-hydroxybenzoic acid (selective for isoform CysK1, IC50 value for isoform CysK2 above 300 microM); Mycobacterium tuberculosis [Brunner 2017]
- 4-[[([1,1'-biphenyl]-3-yl)carbamoyl]amino]-2-hydroxybenzoic acid (inhibits both isoforms CysK1 and CysK2 and O-phosphoserine sulfhydrylase CysM); Mycobacterium tuberculosis [Brunner 2017]
- 4-hydroxy-2-[2-(1H-indol-3-yl)-2-oxoethyl]sulfanyl-1H-pyrimidin-6-one (inhibitor identified by molecular docking. Conserved residues involved in hydrogen bonding interaction include T85, S86, Q159, G87, R116, and G236. The compound displays a binding affinity of 8.05 microM and inhibits about 73% activity at 0.1 mM); Entamoeba histolytica [Nagpal 2012]
- 5,5'-dithiobis(2-nitrobenzoic acid) (1 mM, 92% inactivation); Thermus thermophilus [Mizuno 2002]
- 5,5'-dithiobis(2-nitrobenzoic acid) (non-competitive); Triticum aestivum [Ascano 1977]
- 5-[[(3,4-dichlorophenyl)carbamoyl]amino]-2-hydroxybenzoic acid (inhibits both isoforms CysK1 and CysK2); Mycobacterium tuberculosis [Brunner 2017]

References:
[Burnell 1977] Burnell, J.N.; Whatley, F.R. Sulphur metabolism in Paracoccus denitrificans. Purification, properties and regulation of serine transacetylase, O-acetylserine sulphydrylase and beta-cystathionase (1977), Biochim. Biophys. Acta, 481, 246-265.
[Droux 1998] Droux, M.; Ruffet, M.L.; Douce, R.; Job, D. Interactions between serine acetyltransferase and O-acetylserine (thiol) lyase in higher plants. Structural and kinetic properties of the free and bound enzymes (1998), Eur. J. Biochem., 255, 235-245.
[Kredich 1971] Kredich, N.M.; Becker, M.A. Cysteine biosynthesis: serine transacetylase and O-acetylserine sulfhydrylase (1971), Methods Enzymol., 17 B, 459-470.
[Becker 1969] Becker, M.A.; Kredich, N.M.; Tomkins, G.M. The purification and characterization of O-acetylserine sulfhydrylase-A from Salmonella typhimurium (1969), J. Biol. Chem., 244, 2418-2427.
[Tamura 1976] Tamura, G.; Iwasawa, T.; Masada, M.; Fukushima, K. Some properties of cysteine synthase from radish roots (1976), Agric. Biol. Chem., 40, 637-638.
[Yamagata 1976a] Yamagata, S.; Takeshima, K. O-Acetylserine and O-acetylhomoserine sulfhydrylase of yeast. Further purification and characterization as a pyridoxal enzyme (1976), J. Biochem., 80, 777-785.
[Ascano 1977] Ascano, A.; Nicholas, D.J.D. Purification and properties of O-acetyl-L-serine sulphhydrolase from wheat leaves (1977), Phytochemistry, 16, 889-893.
[Hock Ng 1978] Hock Ng, B.; Anderson, J.W. Chloroplast cysteine synthases of Trifolium repens and Pisum sativum (1978), Biochemistry, 17, 879-885.
[Yanase 1982b] Yanase, H.; Sakai, T.; Tonomura, K. Some properties of a beta-cyanoalanine-forming enzyme of Enterobacter sp. 10-1 (1982), Agric. Biol. Chem., 46, 363-369.
[Nakamura 1984] Nakamura, T.; Iwahashi, A.; Eguchi, Y. Enzymatic proof for the identity of the S-sulfocysteine synthase and cysteine synthase B of Salmonella typhimurium (1984), J. Bacteriol., 158, 1122-1127.
[Murakoshi 1985] Murakoshi, I.; Ikegami, F.; Kaneko, M. Purification and properties of cysteine synthase from Spinacia oleracea (1985), Phytochemistry, 24, 1907-1911.
[Ikegami 1988a] Ikegami, F.; Kaneko, M.; Kobori, M.; Murakoshi, I. Purification and characterization of cysteine synthase from Brassica juncea (1988), Phytochemistry, 27, 3379-3383.
[Ikegami 1987] Ikegami, F.; Kaneko, M.; Lambein, F.; Kuo, Y.H.; Murakoshi, I. Difference between uracilylalanine synthases and cysteine synthases in Pisum sativum (1987), Phytochemistry, 26, 2699-2704.
[Leon 1953] Leon, J.; Romero, L.C.; Galvan, F.; Vega, J.M. Purification and physicochemical characterization of O-acetyl-L-serine sulfhydrylase from Chlamydomonas reinhardtii (1953), Plant Sci., 53, 93-99.
[Ikegami 1993] Ikegami, F.; Itagaki, S.; Murakoshi, I. Purification and characterization of two forms of cysteine synthase from Allium tuberosum (1993), Phytochemistry, 32, 31-34.
[Kuske 1994] Kuske, C.R.; Ticknor, L.O.; Guzman, E.; Gurley, L.R.; Valdez, J.G.; Thompson, M.E.; Jackson, P.J. Purification and characterization of O-acetylserine sulfhydrylase isoenzymes from Datura innoxia (1994), J. Biol. Chem., 269, 6223-6232.
[Rolland 1996] Rolland, N.; Ruffet, M.L.; Job, D.; Douce, R.; Droux, M. Spinach chloroplast 0-acetylserine (thiol)-lyase exhibits two catalytically non-equivalent pyridoxal-5 -phosphate-containing active sites (1996), Eur. J. Biochem., 236, 272-282.
[Burkhard 1998] Burkhard, P.; Rao, G.S.J.; Hohenester, E.; Schnackerz, K.D.; Cook, P.F.; Jansonius, J.N. Three-dimensional structure of O-acetylserine sulfhydrylase from Salmonella typhimurium (1998), J. Mol. Biol., 283, 121-133.
[Droux 1992] Droux, M.; Martin, J.; Sajus, P.; Douce, R. Purification and characterization of O-acetylserine (thiol) lyase from spinach chloroplasts (1992), Arch. Biochem. Biophys., 295, 379-390.
[Rolland 1993] Rolland, N.; Droux, M.; Lebrun, M.; Douce, R. O-acetylserine(thiol)lyase from spinach (Spinacia oleracea L.) leaf: cDNA cloning, characterization, and overexpression in Escherichia coli of the chloroplast isoform (1993), Arch. Biochem. Biophys., 300, 213-222.
[Mino 2000] Mino, K.; Yamanoue, T.; Sakiyama, T.; Eisaki, N.; Matsuyama, A.; Nakanishi, K. Effects of bienzyme complex formation of cysteine synthetase from Escherichia coli on some properties and kinetics (2000), Biosci. Biotechnol. Biochem., 64, 1628-1640.
[Mizuno 2002] Mizuno, Y.; Miyashita, Y.; Yamagata, S.; Iwama, T.; Akamatsu, T. Cysteine synthase of an extremely thermophilic bacterium, Thermus thermophilus HB8 (2002), Biosci. Biotechnol. Biochem., 66, 549-557.
[Mino 2003a] Mino, K.; Ishikawa, K. Characterization of a novel thermostable O-acetylserine sulfhydrylase from Aeropyrum pernix K1 (2003), J. Bacteriol., 185, 2277-2284.
[Borup 2000b] Borup, B.; Ferry, J.G. O-Acetylserine sulfhydrylase from Methanosarcina thermophila (2000), J. Bacteriol., 182, 45-50.
[Burkhard 2000] Burkhard, P.; Tai, C.H.; Jansonius, J.N.; Cook, P.F. Identification of an allosteric anion-binding site on O-acetylserine sulfhydrylase: structure of the enzyme with chloride bound (2000), J. Mol. Biol., 303, 279-286.
[Claus 2005] Claus, M.T.; Zocher, G.E.; Maier, T.H.; Schulz, G.E. Structure of the O-acetylserine sulfhydrylase isoenzyme CysM from Escherichia coli (2005), Biochemistry, 44, 8620-8626.
[Huang 2005] Huang, B.; Vetting, M.W.; Roderick, S.L. The active site of O-acetylserine sulfhydrylase is the anchor point for bienzyme complex formation with serine acetyltransferase (2005), J. Bacteriol., 187, 3201-3205.
[Westrop 2006] Westrop, G.D.; Goodall, G.; Mottram, J.C.; Coombs, G.H. Cysteine biosynthesis in Trichomonas vaginalis involves cysteine synthase utilizing O-phosphoserine (2006), J. Biol. Chem., 281, 25062-25075.
[Schnell 2007] Schnell, R.; Oehlmann, W.; Singh, M.; Schneider, G. Structural insights into catalysis and inhibition of O-acetylserine sulfhydrylase from Mycobacterium tuberculosis: Crystal structures of the enzyme - alpha -aminoacrylate intermediate and an enzyme-inhibitor complex (2007), J. Biol. Chem., 282, 23473-23481.
[Meerak 2006] Meerak, J.; Akaracharanya, A.; Leepipatpiboon, N.; Chadchawan, S.; Kaothien-Nakayama, P.; Shinmyo, A.; Sano, H. Simultaneous expression of serine acetyltransferase and cysteine synthase results in enhanced sulfate uptake and increased biomass in Ipomaea aquatica (2006), Plant Biotechnol., 23, 185-189.
[Zhao 2006] Zhao, C.; Kumada, Y.; Imanaka, H.; Imamura, K.; Nakanishi, K. Cloning, overexpression, purification, and characterization of O-acetylserine sulfhydrylase-B from Escherichia coli (2006), Protein Expr. Purif., 47, 607-613.
[Campanini 2005] Campanini, B.; Speroni, F.; Salsi, E.; Cook, P.F.; Roderick, S.L.; Huang, B.; Bettati, S.; Mozzarelli, A. Interaction of serine acetyltransferase with O-acetylserine sulfhydrylase active site: evidence from fluorescence spectroscopy (2005), Protein Sci., 14, 2115-2124.
[Tai 2008a] Tai, C.H.; Rabeh, W.M.; Guan, R.; Schnackerz, K.D.; Cook, P.F. Role of histidine-152 in cofactor orientation in the PLP-dependent O-acetylserine sulfhydrylase reaction (2008), Arch. Biochem. Biophys., 472, 115-125.
[Tai 2008b] Tai, C.H.; Rabeh, W.M.; Guan, R.; Schnackerz, K.D.; Cook, P.F. Effect of mutation of lysine-120, located at the entry to the active site of O-acetylserine sulfhydrylase-A from Salmonella typhimurium (2008), Biochim. Biophys. Acta, 1784, 629-637.
[Chinthalapudi 2008] Chinthalapudi, K.; Kumar, M.; Kumar, S.; Jain, S.; Alam, N.; Gourinath, S. Crystal structure of native O-acetyl-serine sulfhydrylase from Entamoeba histolytica and its complex with cysteine: structural evidence for cysteine binding and lack of interactions with serine acetyl transferase (2008), Proteins, 72, 1222-1232.
[Guan 2009] Guan, R.; Nimmo, S.A.; Schnackerz, K.D.; Cook, P.F. (31)P NMR studies of O-acetylserine sulfhydrylase-B from Salmonella typhimurium (2009), Arch. Biochem. Biophys., 487, 85-90.
[Zheng 2009] Zheng, C.; Nie, L.; Qian, L.; Wang, Z.; Liu, G.; Liu, J. K30, H150, and H168 Are Essential Residues for Coordinating Pyridoxal 5-Phosphate of O-Acetylserine Sulfhydrylase from Acidithiobacillus ferrooxidans (2009), Curr. Microbiol., 60, 461-465.
[Ozaki 2009] Ozaki, S.; Nakahara, A.; Sakaguchi, C. Mutagenesis of Gln-142 and Phe-143 of O-acetylserine sulfhydrylase (2009), J. Biochem. Mol. Biol. Biophys., 4, 117-124.
[Salsi 2010b] Salsi, E.; Bayden, A.S.; Spyrakis, F.; Amadasi, A.; Campanini, B.; Bettati, S.; Dodatko, T.; Cozzini, P.; Kellogg, G.E.; Cook, P.F.; Roderick, S.L.; Mozzarelli, A. Design of O-acetylserine sulfhydrylase inhibitors by mimicking nature (2010), J. Med. Chem., 53, 345-356.
[Bermudez 2010] Bermudez, M.A.; Paez-Ochoa, M.A.; Gotor, C.; Romero, L.C. Arabidopsis S-sulfocysteine synthase activity is essential for chloroplast function and long-day light-dependent redox control (2010), Plant Cell, 22, 403-416.
[Ozaki 2008] Ozaki, S.; Yoshiya, M. Mutagenesis of arginine-186 located on a helix interacting with pyridoxal 5'-phosphate in O-acetylserine sulfhydrylase (2008), Asian J. Biochem., 3, 351-358.
[Fyfe 2012] Fyfe, P.K.; Westrop, G.D.; Ramos, T.; Mueller, S.; Coombs, G.H.; Hunter, W.N. Structure of Leishmania major cysteine synthase (2012), Acta Crystallogr. Sect. F, 68, 738-743.
[Bogicevic 2012] Bogicevic, B.; Berthoud, H.; Portmann, R.; Meile, L.; Irmler, S. CysK from Lactobacillus casei encodes a protein with O-acetylserine sulfhydrylase and cysteine desulfurization activity (2012), Appl. Microbiol. Biotechnol., 94, 1209-1220.
[Spyrakis 2013a] Spyrakis, F.; Felici, P.; Bayden, A.S.; Salsi, E.; Miggiano, R.; Kellogg, G.E.; Cozzini, P.; Cook, P.F.; Mozzarelli, A.; Campanini, B. Fine tuning of the active site modulates specificity in the interaction of O-acetylserine sulfhydrylase isozymes with serine acetyltransferase (2013), Biochim. Biophys. Acta, 1834, 169-181.
[Jean Kumar 2013] Jean Kumar, V.U.; Poyraz, O.; Saxena, S.; Schnell, R.; Yogeeswari, P.; Schneider, G.; Sriram, D. Discovery of novel inhibitors targeting the Mycobacterium tuberculosis O-acetylserine sulfhydrylase (CysK1) using virtual high-throughput screening (2013), Bioorg. Med. Chem. Lett., 23, 1182-1186.
[Nakamura 2012] Nakamura, T.; Kawai, Y.; Kunimoto, K.; Iwasaki, Y.; Nishii, K.; Kataoka, M.; Ishikawa, K. Structural analysis of the substrate recognition mechanism in O-phosphoserine sulfhydrylase from the hyperthermophilic archaeon Aeropyrum pernix K1 (2012), J. Mol. Biol., 422, 33-44.
[Nagpal 2012] Nagpal, I.; Raj, I.; Subbarao, N.; Gourinath, S. Virtual screening, identification and in vitro testing of novel inhibitors of O-acetyl-L-serine sulfhydrylase of Entamoeba histolytica (2012), PLoS ONE, 7, e30305.
[Liao 2014] Liao, N.; Yao, J.; Li, H. Identification and bioinformatics analysis of cysteine synthase from the filamentous fungus, Monascus purpureus (2014), AIDS Res. Hum. Retroviruses, 522-524, 272-275.
[Romero 2015] Romero, I.; Tellez, J.; Romanha, A.J.; Steindel, M.; Grisard, E.C. Upregulation of cysteine synthase and cystathionine beta-synthase contributes to Leishmania braziliensis survival under oxidative stress (2015), Antimicrob. Agents Chemother., 59, 4770-4781.
[Yafuso 2014] Yafuso, J.T.; Negi, V.S.; Bingham, J.P.; Borthakur, D. An O-acetylserine (thiol) lyase from Leucaena leucocephala is a cysteine synthase but not a mimosine synthase (2014), Appl. Biochem. Biotechnol., 173, 1157-1168.
[Lu 2014] Lu, M.; Xu, B.Y.; Zhou, K.; Cheng, W.; Jiang, Y.L.; Chen, Y.; Zhou, C.Z. Structural and biochemical analyses of Microcystis aeruginosa O-acetylserine sulfhydrylases reveal a negative feedback regulation of cysteine biosynthesis (2014), Biochim. Biophys. Acta, 1844, 308-315.
[Campanini 2015] Campanini, B.; Benoni, R.; Bettati, S.; Beck, C.M.; Hayes, C.S.; Mozzarelli, A. Moonlighting O-acetylserine sulfhydrylase: new functions for an old protein (2015), Biochim. Biophys. Acta, 1854, 1184-1193.
[Singh 2013] Singh, S.; Sablok, G.; Farmer, R.; Singh, A.K.; Gautam, B.; Kumar, S. Molecular dynamic simulation and inhibitor prediction of cysteine synthase structured model as a potential drug target for trichomoniasis (2013), BioMed Res. Int., 2013, 390920.
[Nakamura 2015] Nakamura, T.; Asai, S.; Nakata, K.; Kunimoto, K.; Oguri, M.; Ishikawa, K. Thermostability and reactivity in organic solvent of O-phospho-L-serine sulfhydrylase from hyperthermophilic archaeon Aeropyrum pernix K1 (2015), Biosci. Biotechnol. Biochem., 79, 1280-1286.
[Uda 2015] Uda, N.; Matoba, Y.; Oda, K.; Kumagai, T.; Sugiyama, M. The structural and mutational analyses of O-ureido-L-serine synthase necessary for D-cycloserine biosynthesis (2015), FEBS J., 282, 3929-3944.
[Benoni 2016] Benoni, R.; Pertinhez, T.A.; Spyrakis, F.; Davalli, S.; Pellegrino, S.; Paredi, G.; Pezzotti, A.; Bettati, S.; Campanini, B.; Mozzarelli, A. Structural insight into the interaction of O-acetylserine sulfhydrylase with competitive, peptidic inhibitors by saturation transfer difference-NMR (2016), FEBS Lett., 590, 943-953.
[Mori 2015] Mori, M.; Jeelani, G.; Masuda, Y.; Sakai, K.; Tsukui, K.; Waluyo, D.; Tarwadi, D.; Watanabe, Y.; Nonaka, K.; Matsumoto, A.; Omura, S.; Nozaki, T.; Shiomi, K. Identification of natural inhibitors of Entamoeba histolytica cysteine synthase from microbial secondary metabolites (2015), Front. Microbiol., 6, 962.
[Poyraz 2013] Poyraz, O.; Jeankumar, V.U.; Saxena, S.; Schnell, R.; Haraldsson, M.; Yogeeswari, P.; Sriram, D.; Schneider, G. Structure-guided design of novel thiazolidine inhibitors of O-acetyl serine sulfhydrylase from Mycobacterium tuberculosis (2013), J. Med. Chem., 56, 6457-6466.
[Pieroni 2016] Pieroni, M.; Annunziato, G.; Beato, C.; Wouters, R.; Benoni, R.; Campanini, B.; Pertinhez, T.A.; Bettati, S.; Mozzarelli, A.; Costantino, G. Rational design, synthesis, and preliminary structure-activity relationships of alpha-substituted-2-phenylcyclopropane carboxylic acids as inhibitors of Salmonella typhimurium O-acetylserine sulfhydrylase (2016), J. Med. Chem., 59, 2567-2578.
[Yadava 2015] Yadava, U.; Shukla, B.K.; Roychoudhury, M.; Kumar, D. Pyrazolo[3,4-d]pyrimidines as novel inhibitors of O-acetyl-L-serine sulfhydrylase of Entamoeba histolytica: an in silico study (2015), J. Mol. Model., 21, 96.
[Wawrzynska 2013] Wawrzynska, A.; Kurzyk, A.; Mierzwinska, M.; Plochocka, D.; Wieczorek, G.; Sirko, A. Direct targeting of Arabidopsis cysteine synthase complexes with synthetic polypeptides to selectively deregulate cysteine synthesis (2013), Plant Sci., 207, 148-157.
[Spyrakis 2013b] Spyrakis, F.; Singh, R.; Cozzini, P.; Campanini, B.; Salsi, E.; Felici, P.; Raboni, S.; Benedetti, P.; Cruciani, G.; Kellogg, G.E.; Cook, P.F.; Mozzarelli, A. Isozyme-specific ligands for O-acetylserine sulfhydrylase, a novel antibiotic target (2013), PLoS ONE, 8, e77558.
[Qabazard 2013] Qabazard, B.; Ahmed, S.; Li, L.; Arlt, V.M.; Moore, P.K.; Stuerzenbaum, S.R. C. elegans aging is modulated by hydrogen sulfide and the sulfhydrylase/cysteine synthase cysl-2 (2013), PLoS ONE, 8, e80135.
[Brunner 2017] Brunner, K.; Steiner, E.M.; Reshma, R.S.; Sriram, D.; Schnell, R.; Schneider, G. Profiling of in vitro activities of urea-based inhibitors against cysteine synthases from Mycobacterium tuberculosis (2017), Bioorg. Med. Chem. Lett., 27, 4582-4587 .
[Devi 2017] Devi, S.; Abdul Rehman, S.A.; Tarique, K.F.; Gourinath, S. Structural characterization and functional analysis of cystathionine beta-synthase an enzyme involved in the reverse transsulfuration pathway of Bacillus anthracis (2017), FEBS J., 284, 3862-3880 .
[Chakraborty 2018] Chakraborty, S.; Mitra, J.; Samanta, M.K.; Sikdar, N.; Bhattacharyya, J.; Manna, A.; Pradhan, S.; Chakraborty, A.; Pati, B.R. Tissue specific expression and in-silico characterization of a putative cysteine synthase gene from Lathyrus sativus L. (2018), Gene Expr. Patterns, 27, 128-134 .
[Mothersole 2019] Mothersole, R.; Wolthers, K. Structural and kinetic insight into the biosynthesis of H2S and L-lanthionine from L-cysteine by a pyridoxal L-phosphate-dependent enzyme from Fusobacterium nucleatum (2019), Biochemistry, 58, 3592-3603 .
[Singh 2016] Singh, K.; Singh, K.P.; Equbal, A.; Suman, S.S.; Zaidi, A.; Garg, G.; Pandey, K.; Das, P.; Ali, V. Interaction between cysteine synthase and serine O-acetyltransferase proteins and their stage specific expression in Leishmania donovani (2016), Biochimie, 131, 29-44 .
[Magalhaes 2018] Magalhaes, J.; Franko, N.; Annunziato, G.; Welch, M.; Dolan, S.K.; Bruno, A.; Mozzarelli, A.; Armao, S.; Jirgensons, A.; Pieroni, M.; Costantino, G.; Campanini, B. Discovery of novel fragments inhibiting O-acetylserine sulphhydrylase by combining scaffold hopping and ligand-based drug design (2018), J. Enzyme Inhib. Med. Chem., 33, 1444-1452 .
[Harun-Ur-Rashid 2018] Harun-Ur-Rashid, M.H.; Iwasaki, H.; Oogai, S.; Fukuta, M.; Parveen, S.; Hossain, M.A.; Anai, T.; Oku, H. Molecular characterization of cytosolic cysteine synthase in Mimosa pudica (2018), J. Plant Res., 131, 319-329 .
[Harun-Ur-Rashid 2020] Harun-Ur-Rashid, M.; Oogai, S.; Parveen, S.; Inafuku, M.; Iwasaki, H.; Fukuta, M.; Amzad Hossain, M.; Oku, H. Molecular cloning of putative chloroplastic cysteine synthase in Leucaena leucocephala (2020), J. Plant Res., 133, 95-108 .